CABLES1-TP53-TP73 complex
Homo sapiens, CORUM

Functions: cell death; regulation of cell cycle
Cell line: U2-OS cells
Purification: coimmunoprecipitation
Reference: PMID 11706030

Subunits (3):
- TP73 (tumor protein p73): Tumor protein p73
- CABLES1 (Cdk5 and Abl enzyme substrate 1): CDK5 and ABL1 enzyme substrate 1
- TP53 (tumor protein p53): Cellular tumor antigen p53
